Organism: Homo sapiens

Regulation collected from pathway and interaction resources:
- PTK2 (Focal adhesion kinase 1) activates [this gene product] [HPRD, PhosphoSite, SIGNOR, iPTMnet, phosphoELM; PMID 12540962, 9182531, 25847233]
- DLG2 (MAGUK scaffold protein DLG2) acts on [this gene product] [ELM, HPRD, PDZBase, SPIKE; PMID 17384233, 11274188]
- SRC (Proto-oncogene tyrosine-protein kinase Src) acts on [this gene product] [HPRD, HPRD-phos, PhosphoPoint, PhosphoSite, iPTMnet, phosphoELM; PMID 12540962, 9182531]
- CASK (Peripheral plasma membrane protein CASK) acts on [this gene product] [HPRD, PhosphoPoint; PMID 12511555]
- DLG1 (MAGUK scaffold protein DLG1) acts on [this gene product] [HPRD, PDZBase, SPIKE; PMID 11274188]
- DLG3 (MAGUK scaffold protein DLG3) acts on [this gene product] [HPRD, PDZBase; PMID 11274188]
- DLG4 (MAGUK scaffold protein DLG4) acts on [this gene product] [HPRD, PDZBase; PMID 11274188]
- MYC (Myc proto-oncogene protein) inhibits [this gene product] [SPIKE; PMID 17093053]
- Signalling regulators without a cited paper, each inhibits [this gene product]: YWHAQ [Wang]
- AR (Androgen receptor) induces transcription of [this gene product] [DoRothEA-A, DoRothEA-reviews, HTRIdb, JASPAR, DoRothEA confidence A; PMID 17721441, 20610535]
- FOXP3 (Forkhead box protein P3) regulates transcription of [this gene product] [HTRIdb; PMID 20554955]
- Transcription factors without a cited paper, each regulates transcription of [this gene product]: ESR1 [KEGG, PAZAR, DoRothEA confidence A]
- hsa-miR-4261 targets the mRNA of [this gene product] [miRTarBase; PMID 36091107]
- Phosphorylation at Tyr1176 by PTK2 [HPRD, KEA, PhosphoSite, SIGNOR, phosphoELM; PMID 12540962, 9182531]; SRC [HPRD, KEA, PhosphoSite, phosphoELM; PMID 12540962, 9182531]
- Phosphorylation at Tyr1212 by SRC [HPRD; PMID 12540962, 9182531]; PTK2 [SIGNOR; PMID 12540962]
- Binding partners, no direction known: CALM1 [DIP, HINT; PMID 10493800, 19996092, 35271311]; CALM3 [DIP, HINT; PMID 10493800, 33961781, 35271311]; CD22 [HPRD, NetPath, SPIKE, Wang; PMID 15133509]

Intercellular roles and location: cell surface, intracellular, plasma membrane, receptor, transmembrane, transporter
NetPath pathways: B cell receptor (BCR)

Target: ATP2B4
Identifier: P23634
Protein name: Plasma membrane calcium-transporting ATPase 4